(alpha-D-mannosyl)2-beta-D-mannosyl-diacetylchitobiosyldiphosphodolichol (cpd15251) in ModelSEED biochemistry

formula C49H84N2O32P2, charge -2, mass 1274.0

BiGG m2macchitppdol

Formed in:
- GDP-mannose + alpha-D-mannosyl-beta-D-mannosyl-diacylchitobiosyldiphosphodolichol <=> GDP + H+ + (alpha-D-mannosyl)2-beta-D-mannosyl-diacetylchitobiosyldiphosphodolichol (rxn09506)
Consumed in:
- GDP-mannose + (alpha-D-mannosyl)2-beta-D-mannosyl-diacetylchitobiosyldiphosphodolichol <=> GDP + H+ + (alpha-D-mannosyl)3-beta-D-mannosyl-diacetylchitodiphosphodolichol (rxn09509)